A logical model

- CARD11: levels 0-1. Name:Caspase recruitment domain-containing protein 11 Alternative name(s):CARD-containing MAGUK protein 1 (Carma 1) Gene:CARD11 (CARMA1) UniProt:Q9BXL7 HUGO:CARD11 HGNC:16393 . "[PKC-theta/PRKCQ] Mediates the activation of the canonical NF-kappa-B pathway (NFKB1) by direct phosphorylation of CARD11 on several serine residues, inducing CARD11 association with lipid rafts and recruitment of the BCL10-MALT1 complex, which then activates IKK complex, resulting in nuclear translocation and activation of NFKB1." PRKCQ UniProt Function (04/08/2016) http://www.uniprot.org/uniprot/Q04759 . PMID:1970653
- BCL10: levels 0-1
- MALT1: levels 0-1
- MAP3K7: levels 0-1
- MAP3K3: levels 0-1
- CHUK: levels 0-1. Name:Inhibitor of nuclear factor kappa-B kinase subunit alpha (I-kappa-B kinase alpha, IKK-A, IKK-alpha, IkBKA, IkappaB kinase) (EC:2.7.11.10) Alternative name(s):Conserved helix-loop-helix ubiquitous kinase, I-kappa-B kinase 1 (IKK1), Nuclear factor NF-kappa-B inhibitor kinase alpha (NFKBIKA), Transcription factor 16 (TCF-16) Gene:CHUK (IKKA, TCF16) UniProt:O15111 HUGO:CHUK HGNC:1974 . PMID:21187856 Blonska,Lin 2011 (Review) Cited for: MAP3K7 phosphorylates CHUK Cited for: MAP3K3 phosphorylates CHUK
- IKBKG: levels 0-1. Name:NF-kappa-B essential modulator (NEMO) Alternative name(s):FIP-3, IkB kinase-associated protein 1 (IKKAP1), Inhibitor of nuclear factor kappa-B kinase subunit gamma (I-kappa-B kinase subunit gamma, IKK-gamma, IKKG, IkB kinase subunit gamma), NF-kappa-B essential modifier Gene:IKBKG (FIP3, NEMO) UniProt:Q9Y6K9 HUGO:IKBKG HGNC:5961 . Description: regulatory subunit . PMID:21187856 Blonska,Lin 2011 (Review) =Cited for: CARD11, BCL10 and MALT1 form the CBM complex +Cited for: CBM complex ubiquitinates IKBKG +Cited for: CARD11 binds IKBKG +Cited for: CARD11 ubiquitinates IKBKG . ISBN:9780323222
- IKBKB: levels 0-1. Name:Inhibitor of nuclear factor kappa-B kinase subunit beta (I-kappa-B-kinase beta, IKK-B, IKK-beta, IkBKB) EC:2.7.11.10 Alternative name(s):I-kappa-B kinase 2 (IKK2), Nuclear factor NF-kappa-B inhibitor kinase beta (NFKBIKB) Gene:IKBKB (IKKB) UniProt:O14920 HUGO:IKBKB HGNC:5960 . Description:catalytic subunit . PMID:21187856 Blonska,Lin 2011 (Review) Cited for: MAP3K7 phosphorylates IKBKB Cited for: MAP3K3 phosphorylates IKBKB
- NFKBIA: levels 0-1. Name:NF-kappa-B inhibitor alpha Gene:NFKBIA (IKBA, MAD3, NFKBI) Alternative name(s):I-kappa-B-alpha (IkB-alpha, IkappaBalpha), Major histocompatibility complex enhancer-binding protein MAD3 UniProt:P25963 HUGO:NFKBIA HGNC:7797 . Sequesters NF-KB.
- NF_KB: levels 0-1. Name:NF-KappaB Description:multiple possible proteins. See TCR activation complexes. . PMID:10925251 Khoshnan,...,Nel 2000 (Research article) +Cited for: NFKB needed for BCL-XL and survival in CD4 T cells . PMID:14729949 Vasudevan,...,Rangnekar 2004 (Research article) +Cited for: NF-KB down-regulates PTEN levels indirectly in mouse embryo fibroblasts +Cited for: NF-KB sequestres CREBBP in mouse embryo fibroblasts +Cited for: NF-KB-sequestred CREBBP cannot activate PTEN in mouse embryo fibroblasts . PMID:21983831 Chuang,...,Tan 2011 (Research article) +Cited for: PRKCQ necessary for NFKB activa
- CREBBP: levels 0-1. Name:CREB-binding protein (EC:2.3.1.48) Gene:CREBBP (CBP) UniProt:Q92793 HUGO:CREBBP HGNC:2348 . PMID:14729949 Vasudevan,...,Rangnekar 2004 (Research article) +Cited for: NF-KB sequestres CREBBP in mouse embryo fibroblasts +Cited for: NF-KB-sequestred CREBBP cannot activate PTEN in mouse embryo fibroblasts . PMID:21084670 Wen,...,Miller 2010 (Review) =Cited for: CREB, CREBBP -Cited for: CREBBP acetylates histones +Cited for: CREBBP is a cofactor for transcription -Cited for: CREB phosphorylation happens before binding to CREBBP -Cited for: CREB/CREBBP complex activates CREB-responsive genes
- FOXP3: levels 0-1
- CTLA4_output: levels 0-1
- Treg: levels 0-1
- BAD: levels 0-1
- BCL2L1: levels 0-1
- VDAC1: levels 0-1
- CYCS: levels 0-1
- Caspase9: levels 0-1
- Survival: levels 0-1
- Apoptosis: levels 0-1
- RPTOR: levels 0-1
- GYS1: levels 0-1
- Glycogenesis: levels 0-1
- mTORC2: levels 0-1
- mTORC1: levels 0-1
- RPS6KA1: levels 0-1
- RPS6KB1: levels 0-1
- TSC1_TSC2: levels 0-1
- RHEB: levels 0-1
- Growth: levels 0-1
- Triglyceride_synthesis: levels 0-1
- Protein_synthesis: levels 0-1
- NCK1: levels 0-1. Name:Cytoplasmic protein NCK1 Alternative name(s):NCK adaptor protein 1 (Nck-1), SH2/SH3 adaptor protein NCK-alpha Gene:NCK1 (NCK) UniProt:P16333 HUGO:NCK1 HGNC:7664 . PMID:20610546 Balagopalan,...,Sommers 2010 Cited for: LCP2's 3 phosphoTYR bind NCK1 Cited for: NCK1 binds between LCP2 and VAV1
- CDC42: levels 0-1. Name:Cell division control protein 42 homolog Alternative name(s):G25K GTP-binding protein Gene:CDC42 UniProt:P60953 HUGO:CDC42 HGNC:1736 . Description: Rho family small G-protein . PMID:12876557 Rudd,Schneider 2003 +Cited for: RAC and CDC42 activate MAP3K1 . PMID:19386893 Huse 2009 (Graphical review) +Cited for: CDC42 activates ARP2/3 through WAS . PMID:22981631 Kannan,...,August 2012 +Cited for: The VAV1 GEF can activate CDC42 . PMID:23931554 Ventimiglia,Alonso 2013 (Review) -Cited for: CDC42 bind INF2 -Cited for: CDC42 regulates LCK transport . PMID:27016526 Srikanth,...,Gwack 2016 +Cited f
- WAS: levels 0-1. Name:Wiskott-Aldrich syndrome protein (WASp) Gene:WAS (IMD2) UniProt:P42768 HUGO:WAS HGNC:12731 . PMID:19290927 Gu,...,Pendergast 2009 (Review) Cited for: WAS actvation is not required during T cell activation Cited for: WAS activation is required after symmetry breaking of migrating T cells . PMID:19386893 Huse 2009 (Graphical review) Cited for: CDC42 activates WAS . PMID:20610546 Balagopalan,...,Sommers 2010 Cited for: Activated WAS binds ARP2/3 . PMID:20969869 Park,...,Iritani 2010 (Review) Cited for: WAS basally inactive Cited for: Active CDC42 and PIP2 activates WAS which activates ARP2/3
- RAC1: levels 0-1. Species (id=s713, name=RAC1; TCR_activation_Celine_Hernandez_2.xml) Protein (id=pr59, name=RAC1) Name:Ras-related C3 botulinum toxin substrate 1 Alternative name(s):Cell migration-inducing gene 5 protein, Ras-like protein TC25, p21-Rac1 Gene:RAC1 (TC25), ORF Names:MIG5 UniProt:P63000 HUGO:RAC1 HGNC:9801 . Description: Rho family G-protein . PMID:10652353 Ohashi,...,Mizuno 2000 (Research article) + Cited for: RAC1 activates LIMK1 . PMID:12876557 Rudd,Schneider 2003 + Cited for: RAC and CDC42 activate MAP3K1 . PMID:19290927 Gu,...,Pendergast 2009 (Review) + Cited for: WASF2 binds RAC1 and ARP2/3
- WAVE_cplx: levels 0-1. PMID:19386893 Huse 2009 (Graphical review) Cited for: RAC1 activates ARP2/3 through the WAVE complex . PMID:20969869 Park,...,Iritani 2010 (Review) Cited for: WAVE complex composition Cited for: WAVE complex activated by RAC1-GTP Cited for: WAVE complex activated by PIP3 Cited for: WAVE complex activated by BAIAP2 Cited for: ABL1 phosphorylates WASF2 participating to its activation
- ARP2_3: levels 0-1. PMID:19290927 Gu,...,Pendergast 2009 (Review) Cited for: WASF2 binds RAC1 and ARP2/3 . PMID:19386893 Huse 2009 (Graphical review) Cited for: RAC1 activates ARP2/3 through the WAVE complex Cited for: CDC42 activates ARP2/3 through WAS . PMID:20610546 Balagopalan,...,Sommers 2010 (Review) Cited for: Activated WAS binds ARP2/3 . PMID:20969869 Park,...,Iritani 2010 (Review) Cited for: Arp2/3 polymerises Actin Cited for: Active CDC42 and PIP2 activates WAS which activates ARP2/3
- PAK1: levels 0-1. Name:Serine/threonine-protein kinase PAK 1 (EC:2.7.11.1) Alternative name(s):Alpha-PAK, p21-activated kinase 1 (PAK-1), p65-PAK Gene:PAK1 UniProt:Q13153 HUGO:PAK1 HGNC:8590 . "Activated by interaction with CDC42 and RAC1. Functions as GTPase effector that links the Rho-related GTPases CDC42 and RAC1 to the JNK MAP kinase pathway." PAK1 UniProt Function (16/12/2016) . PMID:20969869 Park,...,Iritani 2010 (Review) Cited for: PAK1 activates LIMK1 . PMID:27016526 Srikanth,...,Gwack 2016 Cited for: RAC1 and CDC42 activate MAP2K4 and MAP2K7 through PAK1
- LIMK1: levels 0-1. Name:LIM domain kinase 1 (EC:2.7.11.1) (LIMK-1) Gene:LIMK1 (LIMK) UniProt:P53667 HUGO:LIMK1 HGNC:6613 . PMID:10652353 Ohashi,...,Mizuno 2000 (Research article) Cited for: ROCK1 activates LIMK1 Cited for: RAC1 activates LIMK1 Cited for: RHOA activates LIMK1 . PMID:20969869 Park,...,Iritani 2010 (Review) Cited for: PAK1 activates LIMK1 Cited for: LIMK inhibits CFL1
- CFL1: levels 0-1. Name:Cofilin-1 Alternative name(s):18 kDa phosphoprotein (p18), Cofilin non-muscle isoform Gene:CFL1 (CFL) UniProt:P23528 HUGO:CFL1 HGNC:1874 . "[CFL1] Binds to F-actin and exhibits pH-sensitive F-actin depolymerizing activity. Regulates actin cytoskeleton dynamics." CFL1 UniProt Function (04/04/2018) . PMID:20969869 Park,...,Iritani 2010 (Review) Cited for: CFL1 depolymerizes F-actin Cited for: LIMK inhibits CFL1
- HCLS1: levels 0-1. Name:Hematopoietic lineage cell-specific protein Alternative name(s):Hematopoietic cell-specific LYN substrate 1, LckBP1, p75 Gene:HCLS1 (HS1) UniProt:P14317 HUGO:HCLS1 HGNC:4844 . PMID:16782030 Gomez,...,Burkhardt 2006 Cited for: HCLS1 phosphorylation stabilises VAV1 at the immunological synapse . PMID:17259969 Billadeau,...,Gomez 2007 +Cited for: HCLS1 phosphorylation is needed for its activation Cited for: Activated HCLS1 stabilises actin filaments . PMID:19290927 Gu,...,Pendergast 2009 -Cited for: HCLS1 activates ACTR2/ACTR3 weakly Cited for: HCLS1 stabilises actin structures Cited for: HC
- VAV1: levels 0-1
- SH3BP2: levels 0-1
- ABL1: levels 0-1
- Actin_polymerisation: levels 0-1
- RHOA: levels 0-1. Name:Transforming protein RhoA Alternative name(s):Rho cDNA clone 12 (h12) Gene:RHOA (ARH12, ARHA, RHO12) UniProt:P61586 HUGO:RHOA HGNC:667 . Description: Rho family G-protein . PMID:10652353 Ohashi,...,Mizuno 2000 (Research article) Cited for: RHOA activates LIMK1 . PMID:20610546 Balagopalan,...,Sommers 2010 (Review) Cited for: VAV1 activates RHOA . PMID:20969869 Park,...,Iritani 2010 (Review) Cited for: RHOA activates ROCK1
- ROCK1: levels 0-1. Name:Rho-associated protein kinase 1 (EC:2.7.11.1) Alternative name(s):Renal carcinoma antigen NY-REN-35, Rho-associated coiled-coil-containing protein kinase 1, Rho-associated coiled-coil-containing protein kinase I (ROCK-I), p160 ROCK-1 (p160ROCK) Gene:ROCK1 UniProt:Q13464 HUGO:ROCK1 HGNC:10251 . PMID:10652353 Ohashi,...,Mizuno 2000 (Research article) Cited for: ROCK1 activates LIMK1 . PMID:20969869 Park,...,Iritani 2010 (Review) Cited for: RHOA activates ROCK1 Cited for: ROCK1 inhibits MLCP
- MLCP: levels 0-1. Myosin light chain phosphatase Uncertain annotation in UniProt . Name:Protein phosphatase 1 regulatory subunit 12A Alternative name(s):Myosin phosphatase-targeting subunit 1 (Myosin phosphatase target subunit 1), Protein phosphatase myosin-binding subunit Gene:PPP1R12A (MBS, MYPT1) UniProt:O14974 HUGO:PPP1R12A HGNC:7618 . PMID:20969869 Park,...,Iritani 2010 (Review) Cited for: ROCK1 inhibits MLCP Cited for: MLCP inhibition activates actin contraction/cell migration
- Actin_contraction_migration: levels 0-1
- FYB: levels 0-1
- Adhesion_Integrin: levels 0-1
- IP3R1: levels 0-1. Name:Inositol 1,4,5-trisphosphate receptor type 1 Alternative name(s):IP3 receptor isoform 1 (IP3R 1, InsP3R1), Type 1 inositol 1,4,5-trisphosphate receptor (Type 1 InsP3 receptor) Gene:ITPR1 (INSP3R1) UniProt:Q14643 HUGO:ITPR1 HGNC:6180 . PMID:27048564 Taylor,Konieczny 2016 Cited for: Each IP3R of the IP3R tetramer must bind IP3 for it to open Cited for: IP3R is a homo- or hetero- tetramer Citing: PMID:27048566 Alzayady,...,Yule 2016 Citing: PMID:20980441 Taylor,Tovey 2010
- Calcium_ER: levels 0-1. Represents calcium stored in the endoplasmic reticulum (ER). IP3 binds IP3R1 on the ER membrane, causing release of calcium from the ER into the cytoplasm. . PMID:26400989 Prakriya,Lewis 2015 (Review) Cited for: Calcium store refill is a slow process
- Calcium_cyt: levels 0-2. Represents calcium present in the cytoplasm. IP3 binds IP3R1 on the Endoplasmic Reticulum (ER) membrane, causing release of calcium from the ER into the cytoplasm. . PMID:26400989 Prakriya,Lewis 2015 (Review) Cited for: Calcium store refill is a slow process
- SERCA: levels 0-1
- STIM1: levels 0-1
- ORAI1: levels 0-1
- PMCA: levels 0-1
- Mitochondria: levels 0-1
- Calmodulin: levels 0-1. Name:Calmodulin (CaM) Description:3 potential proteins. See TCR activation complexes. . PMID:15928679 Macian 2005 (Review) +Cited for: Ca++ binds Calmodulin +Cited for: Ca++-bound Calmodulin activates Calcineurin . PMID:26400989 Prakriya,Lewis 2015 (Review) +Cited for: Ca++ binds Calmodulin -Cited for: Ca++-bound Calmodulin binds ORAI1 -Cited for: ER refilling not sufficient for reversing the SOCE, may imply CaM
- Calcineurin: levels 0-1. Name:Serine/threonine-protein phosphatase 2B catalytic subunit alpha isoform (EC:3.1.3.16) Alternative name(s):CAM-PRP catalytic subunit, Calmodulin-dependent calcineurin A subunit alpha isoform Gene:PPP3CA (CALNA, CNA) UniProt:Q08209 HUGO:PPP3CA HGNC:9314 . Description: Calcineurin complex made out of a catalytic and a regulatory subunit. See TCR activation complexes. . "[PPP3CA] Calcium-dependent, calmodulin-stimulated protein phosphatase. Many of the substrates contain a PxIxIT motif." PPP3CA UniProt Function (10/11/2016) . "[CABIN1] May serve as a negative regulator of T-cell receptor (TCR
- CAMK4: levels 0-1. Name:Calcium/calmodulin-dependent protein kinase type IV (EC:2.7.11.17) (CaMK IV) Alternative name(s):CaM kinase-GR Gene:CAMK4 (CAMK, CAMK-GR, CAMKIV) UniProt:Q16566 HUGO:CAMK4 HGNC:1464 . "Calcium/calmodulin-dependent protein kinase that operates in the calcium-triggered CaMKK-CaMK4 signaling cascade and regulates, mainly by phosphorylation, the activity of several transcription activators, such as CREB1, MEF2D, JUN and RORA, which play pivotal roles in immune response, inflammation, and memory consolidation." CAMK4 UniProt Function (10/11/2016) . PMID:21084670 Wen,...,Miller 2010 (Review) +C
- CAMK2G: levels 0-1. Name:Calcium/calmodulin-dependent protein kinase type II subunit gamma (CaM kinase II subunit gamma, CaMK-II subunit gamma) EC:2.7.11.17 Gene:CAMK2G (CAMK, CAMK-II, CAMKG) UniProt:Q13555 HUGO:CAMK2G HGNC:1463 . "[CAMK2G] Activated by Ca2+/calmodulin. Binding of calmodulin results in conformational change that relieves intrasteric autoinhibition and allows autophosphorylation of Thr-287 which turns the kinase in a constitutively active form and confers to the kinase a Ca2+-independent activity." CAMK2G UniProt Function Enzyme regulation (10/11/2016) citing PMID:14722083 . PMID:21187856 Blonska,
- NFAT_nuc: levels 0-1. Name:Nuclear Factor of Activated T cells (NF-AT) Description:5 potential proteins. See TCR activation complexes. . Model node represents NFAT localized in the nucleus. . +"[GSK3B] Phosphorylates NFATC1/NFATC on conserved serine residues promoting NFATC1/NFATC nuclear export, shutting off NFATC1/NFATC gene regulation, and thereby opposing the action of calcineurin." GSK3B UniProt Function (01/08/2016) . PMID:15928679 Macian 2005 (Review) -Cited for: TCR activation without co-stimulation activates NFAT +Cited for: NFAT forms dimer complexes in the absence of FOS and JUN +Cited for: NFAT dimers i
- PDCD1_output: levels 0-1
- DGKA: levels 0-1
- Anergy: levels 0-1
- RASGRP1: levels 0-1
- HRAS: levels 0-1
- RAF1: levels 0-1
- MAP2K1: levels 0-1
- MAPK3: levels 0-1
- MAPK1: levels 0-1
- ELK1: levels 0-1
- FOS: levels 0-1. Name:Proto-oncogene c-Fos Gene:FOS (G0S7) Alternative name(s):Cellular oncogene fos, G0/G1 switch regulatory protein 7 UniProt:P01100 HUGO:FOS HGNC:3796 .
- MAP3K1: levels 0-1
- MAP3K11: levels 0-1
- MAP2K4: levels 0-1
- MAP2K7: levels 0-1
- JNK: levels 0-1
- JUN: levels 0-1. Name:Transcription factor AP-1 Alternative name(s):Activator protein 1 (AP1), Proto-oncogene c-Jun (V-jun avian sarcoma virus 17 oncogene homolog), p39 Gene:JUN UniProt:P05412 HUGO:JUN HGNC:6204 .
- GADD45A: levels 0-1
- ATF2: levels 0-1
- p38: levels 0-1
- RPS6KA4: levels 0-1
- RPS6KA5: levels 0-1. Name:Ribosomal protein S6 kinase alpha-5 (EC:2.7.11.1) (S6K-alpha-5) Alternative name(s):90 kDa ribosomal protein S6 kinase 5, Nuclear mitogen- and stress-activated protein kinase 1, RSK-like protein kinase (RSKL) Gene:RPS6KA5 (MSK1) UniProt;O75582 HUGO:RPS6KA5 HGNC:10434 .
- CREB1: levels 0-1. Name: Cyclic AMP-responsive element-binding protein 1 (CREB-1, cAMP-responsive element-binding protein 1) Gene:CREB1 UniProt:P16220 HUGO:CREB1 HGNC:2345 . "[CREB1] Phosphorylation-dependent transcription factor that stimulates transcription upon binding to the DNA cAMP response element (CRE)" CREB1 UniProt Function (01/08/2016) http://www.uniprot.org/uniprot/P16220 . PMID:21084670 Wen,...,Miller 2010 (Review) -Cited for: CREB, CREBBP -Cited for: CREB phosphorylation happens before binding to CREBBP +Cited for: CREB/CREBBP complex directly activates CREB-responsive genes -Cited for: ERK1 or ERK
- DUSP1: levels 0-1
- IL2: levels 0-1. Name: Interleukin-2 (IL-2) Alternative name(s):T-cell growth factor (TCGF), INN: Aldesleukin Gene:IL2 UniProt:P60568 HUGO:IL2 HGNC:6001 . "[IL2] Produced by T-cells in response to antigenic or mitogenic stimulation, this protein is required for T-cell proliferation and other activities crucial to regulation of the immune response." IL2 UniProt Function (01/08/2016) . PMID:18059313 Bachman,Oxenius 2007 (Review) +Cited for: IL2 activates proliferation +Cited for: IL2 activates survival +Cited for: IL2 activates differentiation . ISBN:9780323222754 Abbas,...,Pillai 2012 (Book) +Cited for: NFAT re
- Differentiation: levels 0-1
- Th2: levels 0-1
- PLCG1: levels 0-1

Logical rules
- TCRalphabeta: level 1 if i_pMHCII_binding = 1 and i_pMHCII_agonist = 1 and i_pMHCII_dose = 0 and i_pMHCII_affinity = 1 and PTPN11 = 0 or i_pMHCII_binding = 1 and i_pMHCII_agonist = 1 and i_pMHCII_dose = 1 and i_pMHCII_affinity = 0 and PTPN11 = 0; otherwise 0
   inputs: i_pMHCII_binding (activates), i_pMHCII_agonist (activates), i_pMHCII_dose (dual effect), i_pMHCII_affinity (dual effect), PTPN11 (inhibits)
- pTCR: level 1 if TCRalphabeta = 1 and LCK_activity = 0 and PTPN22 = 0 and FYN = 1 or TCRalphabeta = 1 and LCK_activity = 1 and PTPN22 = 0; otherwise 0
   inputs: TCRalphabeta (activates), LCK_activity (activates), PTPN22 (inhibits), FYN (activates)
- CD28: level 1 if i_CD80 = 0 and i_CD86 = 0 and CTLA4 = 0 and i_ICOSLG = 1 and LCK_activity = 1 or i_CD80 = 0 and i_CD86 = 0 and CTLA4 = 1 and i_ICOSLG = 1 and LCK_activity = 1 and PP2A = 0 or i_CD80 = 0 and i_CD86 = 1 and CTLA4 = 0 and LCK_activity = 1 or i_CD80 = 0 and i_CD86 = 1 and CTLA4 = 1 and LCK_activity = 1 and PP2A = 0 or i_CD80 = 1 and CTLA4 = 0 and LCK_activity = 1 or i_CD80 = 1 and CTLA4 = 1 and LCK_activity = 1 and PP2A = 0; otherwise 0
   inputs: i_CD80 (activates), i_CD86 (activates), CTLA4 (inhibits), i_ICOSLG (activates), LCK_activity (activates), PP2A (inhibits)
- CTLA4: level 1 if i_CD80 = 0 and i_CD86 = 1 or i_CD80 = 1; otherwise 0
   inputs: i_CD80 (activates), i_CD86 (activates)
- IDO_DC: level 1 if CTLA4 = 1; otherwise 0
   inputs: CTLA4 (activates)
- ICOS: level 1 if i_ICOSLG = 1; otherwise 0
   inputs: i_ICOSLG (activates)
- CD6: level 1 if i_ALCAM = 1 and ZAP70 = 1; otherwise 0
   inputs: i_ALCAM (activates), ZAP70 (activates)
- PDCD1: level 1 if i_CD274 = 0 and i_PDCD1LG2 = 1 or i_CD274 = 1; otherwise 0
   inputs: i_CD274 (activates), i_PDCD1LG2 (activates)
- BTLA: level 1 if i_TNFRSF14 = 1 and f_Th1 = 1; otherwise 0
   inputs: i_TNFRSF14 (activates), f_Th1 (activates)
- TIM3: level 1 if i_LGALS9 = 1 and f_Th1 = 1 and f_BAT3 = 0; otherwise 0
   inputs: i_LGALS9 (activates), f_Th1 (activates), f_BAT3 (inhibits)
- OX40: level 1 if i_OX40L = 1; otherwise 0
   inputs: i_OX40L (activates)
- i_cAMP: otherwise 0
- PKA: level 1 if i_cAMP = 1; otherwise 0
   inputs: i_cAMP (activates)
- CD4: level 1 if i_pMHCII_binding = 1; otherwise 0
   inputs: i_pMHCII_binding (activates)
- f_MAL: otherwise 1
- f_UNC119: otherwise 1
- f_RAB11A: otherwise 1
- f_PTPRJ: otherwise 0
- 14-3-3: otherwise 0
- f_PRKDC: otherwise 1
- f_MDM2: otherwise 0
- f_NCKAP1L: otherwise 1
- f_NCKAP1: otherwise 1
- f_BAIAP2: otherwise 1
- f_CYFIP1: otherwise 1
- f_BRK1: otherwise 1
- f_WASF2: otherwise 1
- f_ABI1: otherwise 1
- f_ABI2: otherwise 1
- f_ACTR2: otherwise 1
- f_ACTR3: otherwise 1
- f_PRDX1: otherwise 0
- f_CRACR2A: otherwise 1
- f_ROS: otherwise 0
- f_RCAN1: otherwise 0
- f_CABIN1: otherwise 0
- f_AKAP5: otherwise 0
- f_BBC3: otherwise 0
- f_APAF1: otherwise 0
- f_DEPTOR: otherwise 0
- f_RICTOR: otherwise 1
- f_MLST8: otherwise 1
- f_MTOR: otherwise 1
- f_Glucose: otherwise 1
- MAP2K6: level 1 if MAP3K7 = 0 and MAP3K3 = 1 or MAP3K7 = 1; otherwise 0
   inputs: MAP3K7 (activates), MAP3K3 (activates)
- f_DUSP2: otherwise 0
- f_DUSP4: otherwise 0
- DUSP5: otherwise 0
- f_DUSP6: otherwise 0
- f_DUSP10: otherwise 0
- f_DUSP22: otherwise 0
- f_Axin1: otherwise 0
- f_SMAD3: otherwise 0
- f_Th1: otherwise 0
- f_BAT3: otherwise 0
- INF2: level 1 if CDC42 = 0 and RAC1 = 1 or CDC42 = 1; otherwise 0
   inputs: CDC42 (activates), RAC1 (activates)
- LCK: level 1 if f_MAL = 0 and f_UNC119 = 1 and f_RAB11A = 1 or f_MAL = 1; otherwise 0
   inputs: f_MAL (activates), f_UNC119 (activates), f_RAB11A (activates)
- pY505LCK: level 1 if LCK = 1 and pY505LCK = 0 and CSK = 1 and LIME1 = 0 and PTPRC = 0 or LCK = 1 and pY505LCK = 0 and CSK = 1 and LIME1 = 1 or LCK = 1 and pY505LCK = 1 and LIME1 = 0 and PTPRC = 0 or LCK = 1 and pY505LCK = 1 and LIME1 = 1; otherwise 0
   inputs: LCK (activates), pY505LCK (activates), CSK (activates), LIME1 (activates), PTPRC (inhibits)
- pY394LCK: level 1 if LCK = 1 and pS59LCK = 0 and LIME1 = 0 and PTPN6 = 0 and PTPN22 = 0 and PTPRC = 0 or LCK = 1 and pS59LCK = 0 and LIME1 = 1 and PTPN6 = 0 and PTPN22 = 0 or LCK = 1 and pS59LCK = 1 and LIME1 = 0 and PTPN22 = 0 and PTPRC = 0 or LCK = 1 and pS59LCK = 1 and LIME1 = 1 and PTPN22 = 0; otherwise 0
   inputs: LCK (activates), pS59LCK (activates), LIME1 (activates), PTPN6 (inhibits), PTPN22 (inhibits), PTPRC (inhibits)
- pS59LCK: level 1 if LCK = 1 and pS59LCK = 0 and MAPK3 = 0 and MAPK1 = 1 or LCK = 1 and pS59LCK = 0 and MAPK3 = 1 or LCK = 1 and pS59LCK = 1; otherwise 0
   inputs: LCK (activates), pS59LCK (activates), MAPK3 (activates), MAPK1 (activates)
- LCK_activity: level 1 if CD28 = 0 and CD4 = 1 and pY505LCK = 0 and pY394LCK = 1 or CD28 = 0 and CD4 = 1 and pY505LCK = 1 and pY394LCK = 1 and LIME1 = 1 or CD28 = 1 and pY505LCK = 0 and pY394LCK = 1 or CD28 = 1 and pY505LCK = 1 and pY394LCK = 1 and LIME1 = 1; otherwise 0
   inputs: CD28 (activates), CD4 (activates), pY505LCK (inhibits), pY394LCK (activates), LIME1 (activates)
- CSK: level 1 if PKA = 0 and PAG1 = 0 and LIME1 = 1 or PKA = 0 and PAG1 = 1 or PKA = 1; otherwise 0
   inputs: PKA (activates), PAG1 (activates), LIME1 (activates)
- PAG1: level 1 if TCRalphabeta = 0; otherwise 0
   inputs: TCRalphabeta (inhibits)

This is source.multivalued (SBML model, repository sybila/biodivine-boolean-models).



Nodes starting with "i_" are input nodes and serve to compute stable states. Nodes starting with "f_" are fixed values and should be reduced as they are not important in a first time for the stable states computation.
########## Quality check:
- If there is no input except LCK, it auto-phosphorylates uniquely on Y394: pY394LCK becomes active.
- LCK phosphorylated on any site is stable, even if Y394 always gets auto-phosphorylated.
- If CSK is active and then turned off (LCK on, no negative effect on pY505LCK), there are two stable states where pY505LCK is on and off in the same simulation, depending on whether CSK had time or not to have an effect on pY505LCK before its de-activation.
########## Observations
- LCK/PTPN6/ERK1 feedbacks: the only way to have multistability compatible with an incoherent feedforward loop is by rendering activated PTPN6 insensitive to the consequence of LCK inactivation (add a positive feedback loop on PTPN6).
- At resting steady state, if the simulation starts with non-null Calcium_cyt, it stays because mitochondria is set to 1. Mitochondria should be depending on the cytoskeleton remodelling in one way or another to avoid that. And so should be INF2.
########## Open questions
- Merge TCRalphabeta and pTCR? This will create additional cycles (thus multistability) in the proximal signalling module with PTPN22, LCKactivity,...
- Need to read and include Davidson, D., Zhong, M. C., Pandolfi, P. P., Bolland, S., Xavier, R. J., Seed, B., Li, X., Gu, H. and Veillette, A. (2016) ‘The Csk-Associated Adaptor PAG Inhibits Effector T Cell Activation in Cooperation with Phosphatase PTPN22 and Dok Adaptors’, Cell Reports, 17(10), pp. 2776–2788. doi: 10.1016/j.celrep.2016.11.035. Especially, check when/how is PTPN22 active on relatively to LCK and LIME1.
########## LCK module
Answered questions: * Is it possible to have pS59 phosphorylation without prior pY394 ? Yes. * Does pS59 on SH2 domain of LCK disrupt binding of: - PTPN6? Yes, see PMID:12577055. - PTPN22? Unknown. - PTPRC? Unknown. * In a LCK/LIME1/CSK complex, can other phosphatases act on LCK? - CSK and LCK bind LIME1 through their SH2 domains (PMID:23931554). - PTPN22 binds CSK on its SH3 domain (PMID:23931554). So, a priori, yes? But this hypothesis conpletely dirsupts the model! - PTPN6 binds LCK on its SH2 domain (PMID:23931554) (and is disrupted by S59 phosphorylation). So, no, PTPN6 binding would be prevented by in-place LIME1 binding. - PTPRC binds the SH2 domain of LCK (PMID:23931554) (and is physically excluded from micro-clusters formed after TCR triggering (PMID:23931554)). So, no.
########## CD28 co-stimulation
If no co-stimulation, PP2A is still active because still bound to CD28. Does PP2A have an effect on ZAP70? If yes, how is it possible that NFAT (and DGKA) becomes active if the signal is stopped at ZAP70 activation step?
########## Calcium module
Following TCR engagement: - Calcium influx happens whithin seconds (PMID:23860253) - Cytoskeleton needs elevated calcium for actin rearrangements (PMID:23860253) and vice-versa.
See calcium module sub-model.
########## Apoptosis
APAF1 is an input. How do we decide when it becomes activated? Same question for BBC3. (part 2 of 3)